Organism: Homo sapiens
Source: scConnect, family

Members (12):
1. HTR1A, HTR1B, HTR1D, HTR1E, HTR1F, HTR2A, HTR2B, HTR2C, HTR4, HTR5A, HTR6, HTR7

Category: 5-Hydroxytryptamine receptors